(Gal)2 (GalNAc)2
KEGG glycan G07047

Properties:
  Mass: 748.7
  Composition: (Gal)2 (GalNAc)2

Cross-references:
  CCSD
  GlyTouCan: G48524WL
  JCGGDB: JCGG-STR012907
